Type I interferons attach to their receptors, causing tyrosine kinase 2 to phosphorylate tyrosine and activate STAT1 and STAT2
An exploration of the natural and acquired immunological mechanisms to high-risk human papillomavirus infection and unmasking immune escape in cervical cancer: A concise synopsis. Mohammed Mohsen Mohammed, et al. Tzu Chi Med J. 2025;37(1). PMC11753526, F6

Type I interferons attach to their receptors, causing tyrosine kinase 2 to phosphorylate tyrosine and activate STAT1 and STAT2. These activated proteins form dimers and bind to the ISRE (interferon-stimulated response element) with p48 to activate interferon-responsive genes. Human papillomavirus E6 and E7 suppress interferon-mediated gene expression by interacting with signaling pathway components. IFN: Interferon, IRF: Interferon regulatory factor

Text mining of the figure suggests these Homo sapiens genes: TYK2, STAT2, IRF3
